Equation: biochanin A 7-O-beta-D-glucoside + malonyl-CoA = biochanin A 7-O-beta-D-glucoside 6''-O-malonate + CoA
Left side:
- biochanin A 7-O-beta-D-glucoside [biochanin A 7-O-β-D-glucoside(1−)]: CHEBI:77804; formula C22H21O10, charge -1; SMILES COc1ccc(-c2coc3cc(O[C@@H]4O[C@H](CO)[C@@H](O)[C@H](O)[C@H]4O)cc([O-])c3c2=O)cc1
- malonyl-CoA [malonyl-CoA(5−)]: CHEBI:57384; formula C24H33N7O19P3S, charge -5; SMILES CC(C)(COP(=O)([O-])OP(=O)([O-])OC[C@H]1O[C@@H](n2cnc3c(N)ncnc32)[C@H](O)[C@@H]1OP(=O)([O-])[O-])[C@@H](O)C(=O)NCCC(=O)NCCSC(=O)CC(=O)[O-]
Right side:
- biochanin A 7-O-beta-D-glucoside 6''-O-malonate [biochanin A 7-O-β-D-glucoside 6''-O-malonate(2−)]: CHEBI:77876; formula C25H22O13, charge -2; SMILES COc1ccc(-c2coc3cc(O[C@@H]4O[C@H](COC(=O)CC(=O)[O-])[C@@H](O)[C@H](O)[C@H]4O)cc([O-])c3c2=O)cc1
- CoA [coenzyme A(4−)]: CHEBI:57287; formula C21H32N7O16P3S, charge -4; SMILES CC(C)(COP(=O)([O-])OP(=O)([O-])OC[C@H]1O[C@@H](n2cnc3c(N)ncnc32)[C@H](O)[C@@H]1OP(=O)([O-])[O-])[C@@H](O)C(=O)NCCC(=O)NCCS
Reaction SMILES (left to right): COC1=CC=C(/C2=C/OC3=CC(O[C@@H]4O[C@H](CO)[C@@H](O)[C@H](O)[C@H]4O)=CC([O-])=C3C2=O)C=C1.CC(C)(COP(=O)([O-])OP(=O)([O-])OC[C@H]1O[C@@H](N2C=NC3=C2N=CN=C3N)[C@H](O)[C@@H]1OP(=O)([O-])[O-])[C@@H](O)C(=O)NCCC(=O)NCCSC(=O)CC(=O)[O-]>>COC1=CC=C(/C2=C/OC3=CC(O[C@@H]4O[C@H](COC(=O)CC(=O)[O-])[C@@H](O)[C@H](O)[C@H]4O)=CC([O-])=C3C2=O)C=C1.CC(C)(COP(=O)([O-])OP(=O)([O-])OC[C@H]1O[C@@H](N2C=NC3=C2N=CN=C3N)[C@H](O)[C@@H]1OP(=O)([O-])[O-])[C@@H](O)C(=O)NCCC(=O)NCCS
Status: approved, chemically balanced.

Literature: PMID:6639051, PMID:6497385

Enzyme classification: EC 2.3.1.115, isoflavone-7-O-beta-glucoside 6''-O-malonyltransferase
Gene Ontology function: GO:0047164 isoflavone-7-O-beta-glucoside 6''-O-malonyltransferase activity
Cross-references: MetaCyc RXN-4703; KEGG R06796
Rhea entry RHEA:15581.
